Reaction: O2 + L-Lactate <-> Pyruvate + H2O2 (SABIO-RK)

Rattus norvegicus: (S)-2-hydroxy-acid oxidase (EC 1.1.3.15), Hao2 (Q07523). Source: Rat kidney L-alpha-hydroxy acid oxidase: isolation of enzyme with one flavine coenzyme per two subunits (PMID 1148170).
  L-Lactate + O2 => Pyruvate + H2O2; tissue kidney; rate law Michaelis-Menten; pH 8.4, 25 °C; Km(L-Lactate) 0.027 M, Vmax 4.4e-06 mol s^-1 g^-1
Rattus norvegicus: (S)-2-hydroxy-acid oxidase (EC 1.1.3.15), Hao2 (Q07523). Source: Rat kidney L-2-hydroxyacid oxidase. Structural and mechanistic comparison with flavocytochrome b2 from baker's yeast (PMID 3061453).
  L-Lactate + O2 => H2O2 + Pyruvate; tissue kidney; pH 7, 30 °C; Km(L-Lactate) 0.0018 ± 0.0005 M, Vmax 9.667e-05 ± 5e-06 katal g^-1
  L-Lactate + O2 => Pyruvate + H2O2; tissue kidney; pH 7.5, 30 °C; Vmax 0.0001333 ± 3.333e-05 katal g^-1, Km(L-Lactate) 0.0034 ± 0.0005 M